Pathway figure: Mechanism of the link between insulin resistance, T2D and cancers
Paper: Plasma-free amino acid profiles are predictors of cancer and diabetes development. X Bi, et al. Nutr Diabetes. 2017 Mar;7(3):e249. PMC5380892, F1
Automatic matches of the figure's words to Homo sapiens gene names (unchecked): RPS6KB1, RPTOR, IGF1, MTOR

Caption: Mechanism of the link between insulin resistance, T2D and cancers. Amino acids metabolism in the liver via the gluconeogenic pathway increases glucose levels, which promotes insulin secretion from the pancreas. IGF-1 and insulin activate mTORC1 and S6K1. Persistent activation leads to serine phosphorylation of IRS-1 and IRS-2. The resulting insulin resistance increases demand on insulin to dispose of excess glucose. Long-term demand may negatively affect the function of islets, resulting in an inadequate insulin response and leading to the onset of T2D. On the other hand, some insulin resistant individuals who are able to maintain the degree of hyperinsulinemia needed to maintain normal (or near-normal) glucose tolerance are at increased risk of cancers. IGF-1, Insulin-like growth factor 1; IRS, insulin receptor substrate; mTORC1, mammalian target of rapamycin complex 1; S6K1, ribosomal protein S6 kinase β1; T2D, type 2 diabetes.
